(7Z,10Z,13Z)-hexadecatrienoyl-CoA (cpd39540) in ModelSEED biochemistry

formula C37H56N7O17P3S, charge -4; SMILES CC/C=C\C/C=C\C/C=C\CCCCCC(=O)SCCNC(=O)CCNC(=O)[C@H](O)C(C)(C)COP(=O)([O-])OP(=O)([O-])OC[C@H]1O[C@@H](n2cnc3c(N)ncnc32)[C@H](O)[C@@H]1OP(=O)([O-])[O-]; InChIKey ABCIQUBYFOVMTP-KBFHBFIISA-J

Synonyms: (7Z,10Z,13Z)-hexadecatrienoyl-coenzyme A(4-); 16:3(7Z,10Z,13Z)-CoA(4-)

ChEBI 177091

Consumed in:
- 1,2-dihexanoylglycerol + (7Z,10Z,13Z)-hexadecatrienoyl-CoA <=> CoA + 1,2-dihexanoyl-3-(7Z,10Z,13Z-hexadecatrienoyl)-glycerol (rxn56486)
- Phytol + (7Z,10Z,13Z)-hexadecatrienoyl-CoA <=> CoA + (7Z,10Z,13Z)-hexadecatrienoate phytyl ester (rxn56489)